Curated chemical-gene interactions, Comparative Toxicogenomics Database
Organism: Mus musculus

Interactions in context:
- the compound inhibits the reaction [Lipopolysaccharides results in increased expression of NOS2] (PMID 17698059)

Compound: allylbenzene (MeSH C102347)
